Equation: a (3R)-3-[(carboxymethyl)amino]fatty acid + 2 2-oxoglutarate + 2 O2 = a (3R)-3-isocyanyl-fatty acid + 2 succinate + 3 CO2 + 2 H2O
Left side:
- a (3R)-3-[(carboxymethyl)amino]fatty acid [(3R)-3-[(carboxylmethyl)amino]fatty acid zwitterion(1−)]: CHEBI:193080; formula C5H7NO4R, charge -1; SMILES *[C@H](CC(=O)[O-])[NH2+]CC(=O)[O-]
- 2 x 2-oxoglutarate [2-oxoglutarate(2−)]: CHEBI:16810; formula C5H4O5, charge -2; SMILES O=C([O-])CCC(=O)C(=O)[O-]
- 2 x O2 [dioxygen]: CHEBI:15379; formula O2, charge 0; SMILES O=O
Right side:
- a (3R)-3-isocyanyl-fatty acid [(3R)-3-isocyanyl-fatty acid anion]: CHEBI:193084; formula C4H3NO2R, charge -1; SMILES *[C@H](CC(=O)[O-])[N+]#[C-]
- 2 x succinate [succinate(2−)]: CHEBI:30031; formula C4H4O4, charge -2; SMILES O=C([O-])CCC(=O)[O-]
- 2 x H2O [water]: CHEBI:15377; formula H2O, charge 0; SMILES O
- 3 x CO2 [carbon dioxide]: CHEBI:16526; formula CO2, charge 0; SMILES O=C=O
Reaction SMILES (left to right): *[C@H](CC(=O)[O-])[NH2+]CC(=O)[O-].O=C([O-])CCC(=O)C(=O)[O-].O=C([O-])CCC(=O)C(=O)[O-].O=O.O=O>>*[C@H](CC(=O)[O-])[N+]#[C-].O=C([O-])CCC(=O)[O-].O=C([O-])CCC(=O)[O-].O=C=O.O=C=O.O=C=O.[H]O[H].[H]O[H]
Status: approved, chemically balanced.
General form of 1 reaction(s):
- (3R)-3-[(carboxymethyl)amino]butanoate + 2 2-oxoglutarate + 2 O2 = (3R)-3-isocyanylbutanoate + 2 succinate + 3 CO2 + 2 H2O (RHEA:74935)

Enzymes curated in Swiss-Prot (5 proteins, 5 organisms):
- Streptomyces coeruleorubidus: ScoE (A0A3B6UEU3; physiological direction left-to-right; experimental; PMID:29906336, PMID:32074393, PMID:33361191)
- Mycobacterium bovis (strain ATCC BAA-935 / AF2122/97): BQ2027_MB0100 (P67756; physiological direction left-to-right; by similarity)
- Mycobacterium marinum (strain ATCC BAA-535 / M): mmaE (B2HKM3; physiological direction left-to-right; by similarity)
- Mycobacterium tuberculosis (strain ATCC 25618 / H37Rv): Rv0097 (P9WG83; physiological direction left-to-right; by similarity)
- Mycobacterium tuberculosis (strain CDC 1551 / Oshkosh): MT0106 (P9WG82; physiological direction left-to-right; by similarity)

Literature: PMID:29906336, PMID:28634299, PMID:33361191

Enzyme classification: EC 1.14.11.78, (R)-3-[(carboxymethyl)amino]fatty acid dioxygenase/decarboxylase
Cross-references: MetaCyc RXN-22675
Comment: Multi-step reaction: RHEA:74939 and RHEA:74943
Rhea entry RHEA:74931.
